Reaction: beta-D-Glucan (MNXM10798) [side 1] + H(+) (MNXM1) [side 2] + ADP (MNXM40333) [side 2] + phosphate (MNXM9) [side 2] = beta-D-Glucan (MNXM10798) [side 2] + ATP (MNXM3) [side 2] + H2O (WATER) [side 2]
Mass and charge balanced. Transport between compartments.
Compounds:
- beta-D-Glucan (MNXM10798; sabiorkM:5137), C18H32O16, charge 0, SMILES OC[C@H]1O[C@@H](OC2[C@@H](CO)O[C@H](O)[C@H](O)[C@H]2O)[C@H](O)[C@@H](O)C1O[C@@H]1O[C@H](CO)[C@@H](O)[C@H](O)[C@H]1O
- H(+) (MNXM1; mnx:PROTON), H, charge 1, SMILES [H+]
- ADP (MNXM40333; chebi:456216), C10H12N5O10P2, charge -3, SMILES NC1=NC=NC2=C1N=CN2[C@@H]1O[C@H](COP(=O)([O-])OP(=O)([O-])[O-])[C@@H](O)[C@H]1O
- phosphate (MNXM9; chebi:43474), HO4P, charge -2, SMILES [H]OP(=O)([O-])[O-]
- ATP (MNXM3; chebi:30616), C10H12N5O13P3, charge -4, SMILES NC1=NC=NC2=C1N=CN2[C@@H]1O[C@H](COP(=O)([O-])OP(=O)([O-])OP(=O)([O-])[O-])[C@@H](O)[C@H]1O
- H2O (WATER; mnx:WATER), H2O, charge 0, SMILES [H]O[H]

The same reaction in each source database:
- MetaCyc: a beta-D glucan [inside] + H2O [inside] + ATP [inside] => a beta-D glucan [outside] + phosphate [inside] + ADP [inside] + H+ [inside]
- ModelSEED: H2O [inside] + ATP [inside] + Beta-D-Glucans [inside] = ADP [inside] + Phosphate [inside] + H+ [inside] + Beta-D-Glucans [outside]

Names: beta-glucan-transporting ATPase; 3.6.3.42-RXN.ce; ATP phosphohydrolase (beta-glucan-exporting); ABC-type beta-glucan transporter
EC numbers: 3.6.3.42 (Transferred entry: 7.5.2.3); 7.5.2.3 (ABC-type beta-glucan transporter); 7.5.2.d
Source identifiers: MetaCyc 3.6.3.42-RXN, ModelSEED rxn18690
MetaNetX MNXR115572
